Organism: Homo sapiens
Source: HGNC, mainclass

Members (244):
- ACRBP, AGBL1, AGTPBP1, AP5B1, AP5Z1, API5, ARFGEF1, ARFGEF2, ARFGEF3, ARID1A, ARID1B, ARID2, ARMH1, ARMH2, ARMH3, ARMH4, ARVCF, ATM, ATP6V1H, ATR, ATRIP, ATXN10, BTAF1, CAB39, CAB39L, CAND1, CAND2, CEBPZ, CFAP69, CHIC1, CIP2A, CNOT1, CNOT9, CTNNBL1, CUL9, DAAM1, DAAM2, DCAF1, DIAPH1, DIAPH2, DIAPH3, DNAJC13, DOCK1, DOCK10, DOCK11, DOCK2, DOCK3, DOCK8, DOCK9, DOHH
- DYM, EFR3A, EFR3B, EIF3A, EIF3B, EIF3CL, EIF3D, EIF3M, EXOC3L2, FANCD2, FHIP2A, FHIP2B, FHOD1, FHOD3, FMNL1, FMNL2, FMNL3, FOCAD, FRY, FRYL, FTSJ3, GIGYF1, HEATR1, HEATR3, HEATR4, HEATR5A, HEATR5B, HEATR6, HEATR9, HECTD1, HGH1, HSF2BP, HSPBP1, HTT, HUWE1, IFRD1, IFRD2, INF2, INSC, INTS1, INTS4, INTS5, INTS7, IQCB1, KIAA0825, KIFAP3, LRBA, LRRK2, LTN1, MAPK7
- MEI1, MINK1, MMS19, MON2, MTOR, MYBBP1A, NAA15, NAA16, NBEA, NBEAL1, NBEAL2, NCAPD2, NCAPD3, NCAPG, NCAPG2, NCDN, NEK10, NELFCD, NF1, NIPBL, NOC2L, NOC3L, NOC4L, NOP9, NUP188, NUP205, PACRG, PACRGL, PATL2, PDS5A, PDS5B, PELP1, PI4KA, PIEZO2, PIK3R4, PLAA, PPP2R1A, PPP2R1B, PPP2R5A, PPP2R5B, PPP2R5C, PPP2R5D, PPP2R5E, PPP4R1, PPP4R1L, PPP4R3A, PPP4R3B, PPP4R3C, PPP4R4, PPP6R2
- PPP6R3, PRKDC, PSMD1, PSMD2, PSMD5, PSME4, RALGAPA2, RALGAPB, RANBP17, RANBP6, RELCH, RIC8A, RIC8B, RICTOR, RIF1, RIPOR1, RIPOR2, RNF123, RPTOR, RRN3, RRP12, RSPH14, RTTN, RYR2, SAAL1, SAMD4A, SAMD4B, SARM1, SCYL1, SCYL2, SDAD1, SERAC1, SF3B1, SF3B2, SIL1, SMG1, STAG1, STAG2, STAG3, STAG3L1, STAG3L2, STAG3L3, STK36, SUPT16H, SYMPK, TAF3, TAF6, TANGO6, TARBP1, TBC1D32
- TBCD, TELO2, TERB1, TEX10, TMCO6, TNPO1, TNPO2, TNPO3, TNRC6B, TRIP12, TRPC4AP, TRRAP, TSC1, TSC2, TTBK1, TTC12, TTI1, TTI2, UBE4A, UBR4, ULK4, UNC45A, UNC45B, UNC79, URB1, USO1, USP34, USP9X, USP9Y, UTP20, VAC14, VEPH1, VIRMA, VPS35, WAPL, WDFY3, WDFY4, WDR7, WDR81, WDR87, ZC3H4, ZER1, ZYG11A, ZYG11B

Category: Armadillo like helical domain containing